Transport, extracellular in Homo sapiens (part 22 of 22)
Subsystem of Recon3D, a genome-scale metabolic model of Homo sapiens, version 3.01. It holds 2851 reactions and 317 genes.

2763. Transport of 1-Dihomo-Linolenoylglycerophosphoethanolamine (20:3, Delta 8, 11, 14), Vescicular, EC 3.6.3.44, 3.6.3.1
   1-Dihomo-Linolenoylglycerophosphoethanolamine (20:3, Delta 8, 11, 14) [extracellular space] => 1-Dihomo-Linolenoylglycerophosphoethanolamine (20:3, Delta 8, 11, 14) [cytosol]
   Evidence: PMID 10856719
   Note: vescicular transport of phospholipids into the cell

2764. Transport of 1-Linoleoylglycerophosphoethanolamine (Delta 9, 12), EC 3.6.3.1
   H2O [cytosol] + ATP [cytosol] + 1-Linoleoylglycerophosphoethanolamine (Delta 9,12) [cytosol] => H+ [cytosol] + ADP [cytosol] + Orthophosphate [cytosol] + 1-Linoleoylglycerophosphoethanolamine (Delta 9,12) [extracellular space]
   Genes: ATP11A or ATP11C
   Evidence: PMID 25947375

2765. Transport of 1-Linoleoylglycerophosphoethanolamine (Delta 9, 12), Vescicular, EC 3.6.3.44, 3.6.3.1
   1-Linoleoylglycerophosphoethanolamine (Delta 9,12) [extracellular space] => 1-Linoleoylglycerophosphoethanolamine (Delta 9,12) [cytosol]
   Evidence: PMID 10856719
   Note: vescicular transport of phospholipids into the cell

2766. Transport of 1-Palmitoylglycerophosphoethanolamine, EC 3.6.3.1
   H2O [cytosol] + ATP [cytosol] + 1-Palmitoylglycerophosphoethanolamine [cytosol] => H+ [cytosol] + ADP [cytosol] + Orthophosphate [cytosol] + 1-Palmitoylglycerophosphoethanolamine [extracellular space]
   Genes: ATP11A or ATP11C
   Evidence: PMID 25947375

2767. Transport of 1-Palmitoylglycerophosphoethanolamine, Vescicular, EC 3.6.3.1
   1-Palmitoylglycerophosphoethanolamine [extracellular space] => 1-Palmitoylglycerophosphoethanolamine [cytosol]
   Evidence: PMID 10856719
   Note: vescicular transport of phospholipids into the cell

2768. Transport of 1-Oleoylglycerophosphoethanolamine (Delta 9), EC 3.6.3.1
   H2O [cytosol] + ATP [cytosol] + 1-Oleoylglycerophosphoethanolamine (Delta 9) [cytosol] => H+ [cytosol] + ADP [cytosol] + Orthophosphate [cytosol] + 1-Oleoylglycerophosphoethanolamine (Delta 9) [extracellular space]
   Genes: ATP11A or ATP11C
   Evidence: PMID 25947375

2769. Transport of 1-Oleoylglycerophosphoethanolamine (Delta 9), Vescicular, EC 3.6.3.1
   1-Oleoylglycerophosphoethanolamine (Delta 9) [extracellular space] => 1-Oleoylglycerophosphoethanolamine (Delta 9) [cytosol]
   Evidence: PMID 10856719
   Note: vescicular transport of phospholipids into the cell

2770. Transport of 1-Palmitoylglycerophosphocholine, EC 3.6.3.44, 3.6.3.1
   H2O [cytosol] + ATP [cytosol] + 1-Palmitoylglycerophosphocholine [cytosol] => H+ [cytosol] + ADP [cytosol] + Orthophosphate [cytosol] + 1-Palmitoylglycerophosphocholine [extracellular space]
   Genes: ABCB4 or ABCA1 or ATP8B1 or ATP8B2 or ATP10A
   Evidence: PMID 9070263, 11355874, 25947375

2771. Transport of 1-Palmitoylglycerophosphocholine, Vescicular, EC 3.6.3.44, 3.6.3.1
   1-Palmitoylglycerophosphocholine [extracellular space] => 1-Palmitoylglycerophosphocholine [cytosol]
   Evidence: PMID 10856719
   Note: vescicular transport of phospholipids into the cell

2772. Transport of 1-Stearoylglycerophosphoethanolamine, EC 3.6.3.1
   H2O [cytosol] + ATP [cytosol] + 1-Stearoylglycerophosphoethanolamine [cytosol] => H+ [cytosol] + ADP [cytosol] + Orthophosphate [cytosol] + 1-Stearoylglycerophosphoethanolamine [extracellular space]
   Genes: ATP11A or ATP11C
   Evidence: PMID 25947375

2773. Transport of 1-Stearoylglycerophosphoethanolamine, Vescicular, EC 3.6.3.1
   1-Stearoylglycerophosphoethanolamine [extracellular space] => 1-Stearoylglycerophosphoethanolamine [cytosol]
   Evidence: PMID 10856719
   Note: vescicular transport of phospholipids into the cell

2774. Transport of Sphingomyelin (D18:0/24:1)
   Sm (D18:0/24:1), Sphingomyelin [cytosol] => Sm (D18:0/24:1), Sphingomyelin [extracellular space]
   Note: When situated in a membrane, sphingolipids first of all can diffuse as monomers in four directions. If we do not take into account the motions of the entire molecule that do not result in transport, like the rotation around their longitudinal axis and the wobble (279), sphingolipids can diffuse laterally in the two-dimensional plane of the membrane

2775. Transport of Sphingomyelin (D18:0/24:1) Vescicular Transport, EC 3.6.3.1
   Sm (D18:0/24:1), Sphingomyelin [extracellular space] => Sm (D18:0/24:1), Sphingomyelin [cytosol]
   Evidence: PMID 11581500, 10856719
   Note: vescicular transport of sphingolipids for incorporation into the cell membrane

2776. Transport of Sphingomyelin (D18:0/24:1), Active Transport, EC 3.6.3.44
   H2O [cytosol] + ATP [cytosol] + Sm (D18:0/24:1), Sphingomyelin [cytosol] => H+ [cytosol] + ADP [cytosol] + Orthophosphate [cytosol] + Sm (D18:0/24:1), Sphingomyelin [extracellular space]
   Genes: ABCB1 or ABCC1
   Note: When situated in a membrane, sphingolipids first of all can diffuse as monomers in four directions. If we do not take into account the motions of the entire molecule that do not result in transport, like the rotation around their longitudinal axis and the wobble (279), sphingolipids can diffuse laterally in the two-dimensional plane of the membrane

2777. Transport of Sphingomyelin (D18:1/14:0)
   Sm (D18:1/14:0), Sphingomyelin [cytosol] => Sm (D18:1/14:0), Sphingomyelin [extracellular space]
   Note: When situated in a membrane, sphingolipids first of all can diffuse as monomers in four directions. If we do not take into account the motions of the entire molecule that do not result in transport, like the rotation around their longitudinal axis and the wobble (279), sphingolipids can diffuse laterally in the two-dimensional plane of the membrane

2778. Transport of Sphingomyelin (D18:1/14:0), Vescicular Transport, EC 3.6.3.1
   Sm (D18:1/14:0), Sphingomyelin [extracellular space] => Sm (D18:1/14:0), Sphingomyelin [cytosol]
   Evidence: PMID 11581500, 10856719
   Note: vescicular transport of sphingolipids for incorporation into the cell membrane

2779. Transport of Sphingomyelin (D18:1/14:0), Active Transport, EC 3.6.3.44
   H2O [cytosol] + ATP [cytosol] + Sm (D18:1/14:0), Sphingomyelin [cytosol] => H+ [cytosol] + ADP [cytosol] + Orthophosphate [cytosol] + Sm (D18:1/14:0), Sphingomyelin [extracellular space]
   Genes: ABCB1 or ABCC1
   Note: When situated in a membrane, sphingolipids first of all can diffuse as monomers in four directions. If we do not take into account the motions of the entire molecule that do not result in transport, like the rotation around their longitudinal axis and the wobble (279), sphingolipids can diffuse laterally in the two-dimensional plane of the membrane

2780. Transport of Sphingomyelin (D18:1/15:0)
   Sm (D18:1/15:0), Sphingomyelin [cytosol] => Sm (D18:1/15:0), Sphingomyelin [extracellular space]
   Note: When situated in a membrane, sphingolipids first of all can diffuse as monomers in four directions. If we do not take into account the motions of the entire molecule that do not result in transport, like the rotation around their longitudinal axis and the wobble (279), sphingolipids can diffuse laterally in the two-dimensional plane of the membrane

2781. Transport of Sphingomyelin (D18:1/15:0), Vescicular Transport, EC 3.6.3.1
   Sm (D18:1/15:0), Sphingomyelin [extracellular space] => Sm (D18:1/15:0), Sphingomyelin [cytosol]
   Evidence: PMID 11581500, 10856719
   Note: vescicular transport of sphingolipids for incorporation into the cell membrane

2782. Transport of Sphingomyelin (D18:1/15:0), Active Transport, EC 3.6.3.44
   H2O [cytosol] + ATP [cytosol] + Sm (D18:1/15:0), Sphingomyelin [cytosol] => H+ [cytosol] + ADP [cytosol] + Orthophosphate [cytosol] + Sm (D18:1/15:0), Sphingomyelin [extracellular space]
   Genes: ABCB1 or ABCC1
   Note: When situated in a membrane, sphingolipids first of all can diffuse as monomers in four directions. If we do not take into account the motions of the entire molecule that do not result in transport, like the rotation around their longitudinal axis and the wobble (279), sphingolipids can diffuse laterally in the two-dimensional plane of the membrane

2783. Transport of Sphingomyelin (D18:1/16:0)
   Sm (D18:1/16:0), Sphingomyelin [cytosol] => Sm (D18:1/16:0), Sphingomyelin [extracellular space]
   Note: When situated in a membrane, sphingolipids first of all can diffuse as monomers in four directions. If we do not take into account the motions of the entire molecule that do not result in transport, like the rotation around their longitudinal axis and the wobble (279), sphingolipids can diffuse laterally in the two-dimensional plane of the membrane

2784. Transport of Sphingomyelin (D18:1/16:0), Vescicular Transport, EC 3.6.3.1
   Sm (D18:1/16:0), Sphingomyelin [extracellular space] => Sm (D18:1/16:0), Sphingomyelin [cytosol]
   Evidence: PMID 11581500, 10856719
   Note: vescicular transport of sphingolipids for incorporation into the cell membrane

2785. Transport of Sphingomyelin (D18:1/16:0), Active Transport, EC 3.6.3.44
   H2O [cytosol] + ATP [cytosol] + Sm (D18:1/16:0), Sphingomyelin [cytosol] => H+ [cytosol] + ADP [cytosol] + Orthophosphate [cytosol] + Sm (D18:1/16:0), Sphingomyelin [extracellular space]
   Genes: ABCB1 or ABCC1
   Note: When situated in a membrane, sphingolipids first of all can diffuse as monomers in four directions. If we do not take into account the motions of the entire molecule that do not result in transport, like the rotation around their longitudinal axis and the wobble (279), sphingolipids can diffuse laterally in the two-dimensional plane of the membrane

2786. Transport of Sphingomyelin (D18:1/16:1)
   Sm (D18:1/16:1), Sphingomyelin [cytosol] => Sm (D18:1/16:1), Sphingomyelin [extracellular space]
   Note: When situated in a membrane, sphingolipids first of all can diffuse as monomers in four directions. If we do not take into account the motions of the entire molecule that do not result in transport, like the rotation around their longitudinal axis and the wobble (279), sphingolipids can diffuse laterally in the two-dimensional plane of the membrane

2787. Transport of Sphingomyelin (D18:1/16:1), Vescicular Transport, EC 3.6.3.1
   Sm (D18:1/16:1), Sphingomyelin [extracellular space] => Sm (D18:1/16:1), Sphingomyelin [cytosol]
   Evidence: PMID 11581500, 10856719
   Note: vescicular transport of sphingolipids for incorporation into the cell membrane

2788. Transport of Sphingomyelin (D18:1/16:1), Active Transport, EC 3.6.3.44
   H2O [cytosol] + ATP [cytosol] + Sm (D18:1/16:1), Sphingomyelin [cytosol] => H+ [cytosol] + ADP [cytosol] + Orthophosphate [cytosol] + Sm (D18:1/16:1), Sphingomyelin [extracellular space]
   Genes: ABCB1 or ABCC1
   Note: When situated in a membrane, sphingolipids first of all can diffuse as monomers in four directions. If we do not take into account the motions of the entire molecule that do not result in transport, like the rotation around their longitudinal axis and the wobble (279), sphingolipids can diffuse laterally in the two-dimensional plane of the membrane

2789. Transport of Sphingomyelin (D18:1/17:0)
   Sm (D18:1/17:0), Sphingomyelin [cytosol] => Sm (D18:1/17:0), Sphingomyelin [extracellular space]
   Note: When situated in a membrane, sphingolipids first of all can diffuse as monomers in four directions. If we do not take into account the motions of the entire molecule that do not result in transport, like the rotation around their longitudinal axis and the wobble (279), sphingolipids can diffuse laterally in the two-dimensional plane of the membrane

2790. Transport of Sphingomyelin (D18:1/17:0), Vescicular, EC 3.6.3.1
   Sm (D18:1/17:0), Sphingomyelin [extracellular space] => Sm (D18:1/17:0), Sphingomyelin [cytosol]
   Evidence: PMID 11581500, 10856719
   Note: vescicular transport of sphingolipids for incorporation into the cell membrane

2791. Transport of Sphingomyelin (D18:1/17:0), Active, EC 3.6.3.44
   H2O [cytosol] + ATP [cytosol] + Sm (D18:1/17:0), Sphingomyelin [cytosol] => H+ [cytosol] + ADP [cytosol] + Orthophosphate [cytosol] + Sm (D18:1/17:0), Sphingomyelin [extracellular space]
   Genes: ABCB1 or ABCC1
   Note: When situated in a membrane, sphingolipids first of all can diffuse as monomers in four directions. If we do not take into account the motions of the entire molecule that do not result in transport, like the rotation around their longitudinal axis and the wobble (279), sphingolipids can diffuse laterally in the two-dimensional plane of the membrane

2792. Transport of Sphingomyelin (D18:1/18:0)
   Sm (D18:1/18:0), Sphingomyelin [cytosol] => Sm (D18:1/18:0), Sphingomyelin [extracellular space]
   Note: When situated in a membrane, sphingolipids first of all can diffuse as monomers in four directions. If we do not take into account the motions of the entire molecule that do not result in transport, like the rotation around their longitudinal axis and the wobble (279), sphingolipids can diffuse laterally in the two-dimensional plane of the membrane

2793. Transport of Sphingomyelin (D18:1/18:0), Vescicular
   Sm (D18:1/18:0), Sphingomyelin [extracellular space] => Sm (D18:1/18:0), Sphingomyelin [cytosol]
   Evidence: PMID 11581500, 10856719
   Note: vescicular transport of sphingolipids for incorporation into the cell membrane

2794. Transport of Sphingomyelin (D18:1/18:0), Active, EC 3.6.3.44
   H2O [cytosol] + ATP [cytosol] + Sm (D18:1/18:0), Sphingomyelin [cytosol] => H+ [cytosol] + ADP [cytosol] + Orthophosphate [cytosol] + Sm (D18:1/18:0), Sphingomyelin [extracellular space]
   Genes: ABCB1 or ABCC1
   Note: When situated in a membrane, sphingolipids first of all can diffuse as monomers in four directions. If we do not take into account the motions of the entire molecule that do not result in transport, like the rotation around their longitudinal axis and the wobble (279), sphingolipids can diffuse laterally in the two-dimensional plane of the membrane

2795. Transport of Sphingomyelin (D18:1/18:1)
   Sm (D18:1/18:1), Sphingomyelin [cytosol] => Sm (D18:1/18:1), Sphingomyelin [extracellular space]
   Note: When situated in a membrane, sphingolipids first of all can diffuse as monomers in four directions. If we do not take into account the motions of the entire molecule that do not result in transport, like the rotation around their longitudinal axis and the wobble (279), sphingolipids can diffuse laterally in the two-dimensional plane of the membrane

2796. Transport of Sphingomyelin (D18:1/18:1), Vescicular
   Sm (D18:1/18:1), Sphingomyelin [extracellular space] => Sm (D18:1/18:1), Sphingomyelin [cytosol]
   Evidence: PMID 11581500, 10856719
   Note: vescicular transport of sphingolipids for incorporation into the cell membrane

2797. Transport of Sphingomyelin (D18:1/18:1), Active, EC 3.6.3.44
   H2O [cytosol] + ATP [cytosol] + Sm (D18:1/18:1), Sphingomyelin [cytosol] => H+ [cytosol] + ADP [cytosol] + Orthophosphate [cytosol] + Sm (D18:1/18:1), Sphingomyelin [extracellular space]
   Genes: ABCB1 or ABCC1
   Note: When situated in a membrane, sphingolipids first of all can diffuse as monomers in four directions. If we do not take into account the motions of the entire molecule that do not result in transport, like the rotation around their longitudinal axis and the wobble (279), sphingolipids can diffuse laterally in the two-dimensional plane of the membrane

2798. Transport of Sphingomyelin (D18:1/20:0)
   Sm (D18:1/20:0), Sphingomyelin [cytosol] => Sm (D18:1/20:0), Sphingomyelin [extracellular space]
   Note: When situated in a membrane, sphingolipids first of all can diffuse as monomers in four directions. If we do not take into account the motions of the entire molecule that do not result in transport, like the rotation around their longitudinal axis and the wobble (279), sphingolipids can diffuse laterally in the two-dimensional plane of the membrane

2799. Transport of Sphingomyelin (D18:1/20:0), Vescicular
   Sm (D18:1/20:0), Sphingomyelin [extracellular space] => Sm (D18:1/20:0), Sphingomyelin [cytosol]
   Evidence: PMID 11581500, 10856719
   Note: vescicular transport of sphingolipids for incorporation into the cell membrane

2800. Transport of Sphingomyelin (D18:1/20:0), Active, EC 3.6.3.44
   H2O [cytosol] + ATP [cytosol] + Sm (D18:1/20:0), Sphingomyelin [cytosol] => H+ [cytosol] + ADP [cytosol] + Orthophosphate [cytosol] + Sm (D18:1/20:0), Sphingomyelin [extracellular space]
   Genes: ABCB1 or ABCC1
   Note: When situated in a membrane, sphingolipids first of all can diffuse as monomers in four directions. If we do not take into account the motions of the entire molecule that do not result in transport, like the rotation around their longitudinal axis and the wobble (279), sphingolipids can diffuse laterally in the two-dimensional plane of the membrane

2801. Transport of Sphingomyelin (D18:1/20:1)
   Sm (D18:1/20:1), Sphingomyelin [cytosol] => Sm (D18:1/20:1), Sphingomyelin [extracellular space]
   Note: When situated in a membrane, sphingolipids first of all can diffuse as monomers in four directions. If we do not take into account the motions of the entire molecule that do not result in transport, like the rotation around their longitudinal axis and the wobble (279), sphingolipids can diffuse laterally in the two-dimensional plane of the membrane

2802. Transport of Sphingomyelin (D18:1/20:1), Vescicular
   Sm (D18:1/20:1), Sphingomyelin [extracellular space] => Sm (D18:1/20:1), Sphingomyelin [cytosol]
   Evidence: PMID 11581500, 10856719
   Note: vescicular transport of sphingolipids for incorporation into the cell membrane

2803. Transport of Sphingomyelin (D18:1/20:1), Active, EC 3.6.3.44
   H2O [cytosol] + ATP [cytosol] + Sm (D18:1/20:1), Sphingomyelin [cytosol] => H+ [cytosol] + ADP [cytosol] + Orthophosphate [cytosol] + Sm (D18:1/20:1), Sphingomyelin [extracellular space]
   Genes: ABCB1 or ABCC1
   Note: When situated in a membrane, sphingolipids first of all can diffuse as monomers in four directions. If we do not take into account the motions of the entire molecule that do not result in transport, like the rotation around their longitudinal axis and the wobble (279), sphingolipids can diffuse laterally in the two-dimensional plane of the membrane

2804. Transport of Sphingomyelin (D18:1/21:0)
   Sm (D18:1/21:0), Sphingomyelin [cytosol] => Sm (D18:1/21:0), Sphingomyelin [extracellular space]
   Note: When situated in a membrane, sphingolipids first of all can diffuse as monomers in four directions. If we do not take into account the motions of the entire molecule that do not result in transport, like the rotation around their longitudinal axis and the wobble (279), sphingolipids can diffuse laterally in the two-dimensional plane of the membrane

2805. Transport of Sphingomyelin (D18:1/21:0), Vescicular
   Sm (D18:1/21:0), Sphingomyelin [extracellular space] => Sm (D18:1/21:0), Sphingomyelin [cytosol]
   Evidence: PMID 11581500, 10856719
   Note: vescicular transport of sphingolipids for incorporation into the cell membrane

2806. Transport of Sphingomyelin (D18:1/21:0), Active, EC 3.6.3.44
   H2O [cytosol] + ATP [cytosol] + Sm (D18:1/21:0), Sphingomyelin [cytosol] => H+ [cytosol] + ADP [cytosol] + Orthophosphate [cytosol] + Sm (D18:1/21:0), Sphingomyelin [extracellular space]
   Genes: ABCB1 or ABCC1
   Note: When situated in a membrane, sphingolipids first of all can diffuse as monomers in four directions. If we do not take into account the motions of the entire molecule that do not result in transport, like the rotation around their longitudinal axis and the wobble (279), sphingolipids can diffuse laterally in the two-dimensional plane of the membrane

2807. Transport of Sphingomyelin (D18:1/22:0)
   Sm (D18:1/22:0), Sphingomyelin [cytosol] => Sm (D18:1/22:0), Sphingomyelin [extracellular space]
   Note: When situated in a membrane, sphingolipids first of all can diffuse as monomers in four directions. If we do not take into account the motions of the entire molecule that do not result in transport, like the rotation around their longitudinal axis and the wobble (279), sphingolipids can diffuse laterally in the two-dimensional plane of the membrane

2808. Transport of Sphingomyelin (D18:1/22:0), Vescicular Transport
   Sm (D18:1/22:0), Sphingomyelin [extracellular space] => Sm (D18:1/22:0), Sphingomyelin [cytosol]
   Evidence: PMID 11581500, 10856719
   Note: vescicular transport of sphingolipids for incorporation into the cell membrane

2809. Transport of Sphingomyelin (D18:1/22:0), Active Transport, EC 3.6.3.44
   H2O [cytosol] + ATP [cytosol] + Sm (D18:1/22:0), Sphingomyelin [cytosol] => H+ [cytosol] + ADP [cytosol] + Orthophosphate [cytosol] + Sm (D18:1/22:0), Sphingomyelin [extracellular space]
   Genes: ABCB1 or ABCC1
   Note: When situated in a membrane, sphingolipids first of all can diffuse as monomers in four directions. If we do not take into account the motions of the entire molecule that do not result in transport, like the rotation around their longitudinal axis and the wobble (279), sphingolipids can diffuse laterally in the two-dimensional plane of the membrane

2810. Transport of Sphingomyelin (D18:1/22:1)
   Sm (D18:1/22:1), Sphingomyelin [cytosol] => Sm (D18:1/22:1), Sphingomyelin [extracellular space]
   Note: When situated in a membrane, sphingolipids first of all can diffuse as monomers in four directions. If we do not take into account the motions of the entire molecule that do not result in transport, like the rotation around their longitudinal axis and the wobble (279), sphingolipids can diffuse laterally in the two-dimensional plane of the membrane

2811. Transport of Sphingomyelin (D18:1/22:1), Vescicular
   Sm (D18:1/22:1), Sphingomyelin [extracellular space] => Sm (D18:1/22:1), Sphingomyelin [cytosol]
   Evidence: PMID 11581500, 10856719
   Note: vescicular transport of sphingolipids for incorporation into the cell membrane

2812. Transport of Sphingomyelin (D18:1/22:1), Active, EC 3.6.3.44
   H2O [cytosol] + ATP [cytosol] + Sm (D18:1/22:1), Sphingomyelin [cytosol] => H+ [cytosol] + ADP [cytosol] + Orthophosphate [cytosol] + Sm (D18:1/22:1), Sphingomyelin [extracellular space]
   Genes: ABCB1 or ABCC1
   Note: When situated in a membrane, sphingolipids first of all can diffuse as monomers in four directions. If we do not take into account the motions of the entire molecule that do not result in transport, like the rotation around their longitudinal axis and the wobble (279), sphingolipids can diffuse laterally in the two-dimensional plane of the membrane

2813. Transport of Sphingomyelin (D18:1/23:0)
   Sm (D18:1/23:0), Sphingomyelin [cytosol] => Sm (D18:1/23:0), Sphingomyelin [extracellular space]
   Note: When situated in a membrane, sphingolipids first of all can diffuse as monomers in four directions. If we do not take into account the motions of the entire molecule that do not result in transport, like the rotation around their longitudinal axis and the wobble (279), sphingolipids can diffuse laterally in the two-dimensional plane of the membrane

2814. Transport of Sphingomyelin (D18:1/23:0), Vescicular
   Sm (D18:1/23:0), Sphingomyelin [extracellular space] => Sm (D18:1/23:0), Sphingomyelin [cytosol]
   Evidence: PMID 11581500, 10856719
   Note: vescicular transport of sphingolipids for incorporation into the cell membrane

2815. Transport of Sphingomyelin (D18:1/23:0), Active, EC 3.6.3.44
   H2O [cytosol] + ATP [cytosol] + Sm (D18:1/23:0), Sphingomyelin [cytosol] => H+ [cytosol] + ADP [cytosol] + Orthophosphate [cytosol] + Sm (D18:1/23:0), Sphingomyelin [extracellular space]
   Genes: ABCB1 or ABCC1
   Note: When situated in a membrane, sphingolipids first of all can diffuse as monomers in four directions. If we do not take into account the motions of the entire molecule that do not result in transport, like the rotation around their longitudinal axis and the wobble (279), sphingolipids can diffuse laterally in the two-dimensional plane of the membrane

2816. Transport of Sphingomyelin (D18:0/24:0)
   Sm (D18:0/24:0), Sphingomyelin [cytosol] => Sm (D18:0/24:0), Sphingomyelin [extracellular space]
   Note: When situated in a membrane, sphingolipids first of all can diffuse as monomers in four directions. If we do not take into account the motions of the entire molecule that do not result in transport, like the rotation around their longitudinal axis and the wobble (279), sphingolipids can diffuse laterally in the two-dimensional plane of the membrane

2817. Transport of Sphingomyelin (D18:0/24:0), Vescicular Transport
   Sm (D18:0/24:0), Sphingomyelin [extracellular space] => Sm (D18:0/24:0), Sphingomyelin [cytosol]
   Evidence: PMID 11581500, 10856719
   Note: vescicular transport of sphingolipids for incorporation into the cell membrane

2818. Transport of Sphingomyelin (D18:0/24:0), Active Transport, EC 3.6.3.44
   H2O [cytosol] + ATP [cytosol] + Sm (D18:0/24:0), Sphingomyelin [cytosol] => H+ [cytosol] + ADP [cytosol] + Orthophosphate [cytosol] + Sm (D18:0/24:0), Sphingomyelin [extracellular space]
   Genes: ABCB1 or ABCC1
   Note: When situated in a membrane, sphingolipids first of all can diffuse as monomers in four directions. If we do not take into account the motions of the entire molecule that do not result in transport, like the rotation around their longitudinal axis and the wobble (279), sphingolipids can diffuse laterally in the two-dimensional plane of the membrane

2819. Transport of Sphingomyelin (D18:0/25:0)
   Sm (D18:0/25:0), Sphingomyelin [cytosol] => Sm (D18:0/25:0), Sphingomyelin [extracellular space]
   Note: When situated in a membrane, sphingolipids first of all can diffuse as monomers in four directions. If we do not take into account the motions of the entire molecule that do not result in transport, like the rotation around their longitudinal axis and the wobble (279), sphingolipids can diffuse laterally in the two-dimensional plane of the membrane

2820. Transport of Sphingomyelin (D18:0/25:0), Vescicular Transport
   Sm (D18:0/25:0), Sphingomyelin [extracellular space] => Sm (D18:0/25:0), Sphingomyelin [cytosol]
   Evidence: PMID 11581500, 10856719
   Note: vescicular transport of sphingolipids for incorporation into the cell membrane

2821. Transport of Sphingomyelin (D18:0/25:0), Active Transport, EC 3.6.3.44
   H2O [cytosol] + ATP [cytosol] + Sm (D18:0/25:0), Sphingomyelin [cytosol] => H+ [cytosol] + ADP [cytosol] + Orthophosphate [cytosol] + Sm (D18:0/25:0), Sphingomyelin [extracellular space]
   Genes: ABCB1 or ABCC1
   Note: When situated in a membrane, sphingolipids first of all can diffuse as monomers in four directions. If we do not take into account the motions of the entire molecule that do not result in transport, like the rotation around their longitudinal axis and the wobble (279), sphingolipids can diffuse laterally in the two-dimensional plane of the membrane

2822. Transport of 2-Hydroxy-Isocaproate, Extracellular, Uptake, EC 3.6.3.44
   2-Hydroxy-Isocaproate [extracellular space] => 2-Hydroxy-Isocaproate [cytosol]
   Note: no evidence found for such reaction, but detected in urine (HMDB00665)

2823. Transport of 2-Hydroxy-Isocaproate, Extracellular, Secretion
   2-Hydroxy-Isocaproate [cytosol] => 2-Hydroxy-Isocaproate [extracellular space]
   Note: no evidence found for such reaction, but detected in urine (HMDB00665)

2824. Facilitated Diffusion via Aquaporin into Extracellular Space, EC 3.6.3.44
   Methylammonium [cytosol] <=> Methylammonium [extracellular space]
   Genes: AQP8
   Evidence: PMID 15948717
   Note: AQP8 is permeable to ammonium analogues (formamide and methylammonium)

2825. Transport via Proton Antiport (Ammonium Transporter Rh Type C Or Type B) into Extracellular Space
   H+ [cytosol] + Methylammonium [extracellular space] <=> H+ [extracellular space] + Methylammonium [cytosol]
   Genes: RHBG or RHCG
   Note: probably same transporters as NH4+

2826. Transport by Atb Binding Cassette Transporter ABCc2 into Extracellular Space, EC 3.6.3.44
   H2O [cytosol] + ATP [cytosol] + Coproporphyrin I [cytosol] => H+ [cytosol] + ADP [cytosol] + Orthophosphate [cytosol] + Coproporphyrin I [extracellular space]
   Genes: ABCC2
   Evidence: PMID 19656454
   Note: evidence in hepatocytes (canalicular membrane), excretion into bile (same carrier for coproporphyrin I and III but with higher affinity for coproporphyrin I)

2827. Transport by OATP1B Carriers into Extracellular Space
   Bicarbonate [cytosol] + Coproporphyrin I [extracellular space] => Bicarbonate [extracellular space] + Coproporphyrin I [cytosol]
   Genes: SLCO1B1 or SLCO1B3
   Evidence: PMID 26383540
   Note: in hepatocytes, uptake only

2828. Passive Diffusion into Extracellular Space
   Coproporphyrin I [cytosol] => Coproporphyrin I [extracellular space]
   Evidence: PMID 5080415
   Note: evidence in hepatocytes (basolateral membrane), passive excretion into urine of the fraction that is not excreted into bile

2829. Transport by OATP1B Carriers into Extracellular Space, EC 3.6.3.44
   Bicarbonate [cytosol] + Coproporphyrin Iii [extracellular space] => Bicarbonate [extracellular space] + Coproporphyrin Iii [cytosol]
   Genes: SLCO1B1 or SLCO1B3 or SLCO2B1
   Evidence: PMID 26383540
   Note: evidence in hepatocytes, uptake only

2830. Transport by Atb Binding Cassette Transporter ABCc2 into Extracellular Space
   H2O [cytosol] + ATP [cytosol] + Coproporphyrin Iii [cytosol] => H+ [cytosol] + ADP [cytosol] + Orthophosphate [cytosol] + Coproporphyrin Iii [extracellular space]
   Genes: ABCC2 or ABCB6
   Evidence: PMID 19656454, 25573285
   Note: evidence in hepatocytes (canalicular membrane), excretion into bile (same carrier for coproporphyrin I and III but with higher affinity for coproporphyrin I). Evidence in gastric cells

2831. Passive Diffusion into Extracellular Space
   Coproporphyrin Iii [cytosol] => Coproporphyrin Iii [extracellular space]
   Evidence: PMID 5080415
   Note: evidence in hepatocytes (basolateral membrane), passive excretion into urine of the fraction that is not excreted into bile

2832. Uptake via Octn2 Transporter into Extracellular Space
   Sodium [extracellular space] + Trans-Hexadec-2-Enoyl Carnitine [extracellular space] => Sodium [cytosol] + Trans-Hexadec-2-Enoyl Carnitine [cytosol]
   Genes: SLC22A5 or SLC1A5
   Evidence: PMID 9685390, 11306651
   Note: evidenced for carnitine and acetyl carnitine. evidenced in mouse colon, for carnitine, propionylcarnitine and acetylcarnitine

2833. Passive Diffusion into Extracellular Space
   Trans-Hexadec-2-Enoyl Carnitine [cytosol] <=> Trans-Hexadec-2-Enoyl Carnitine [extracellular space]
   Evidence: PMID 26037250
   Note: possible for acylcarnitine in various tissues

2834. Transport As Vitamin D
   Calcitriol [extracellular space] => Calcitriol [cytosol]
   Genes: SCARB1 or CD36 or NPC1L1
   Note: As per 25HVITD2tin, simple diffusion of the free form of c. through the membrane. Uptake through LDL receptor. In addition, SR-BI (SCARB1, GeneID: 949), FAT (CD36, GeneID: 948) and NPC1L1 (NPC1L1, GeneID: 29881) are involved in the intestinal uptake of vitamin D (Reboul et al., 2011).

2835. Assumed Passive Diffusion into Extracellular Space
   Calcitriol [cytosol] => Calcitriol [extracellular space]
   Note: secretion in chylomicron

2836. Transport of Apo B, Extracellular
   ApoB100 [cytosol] => ApoB100 [extracellular space]
   Note: no evidence found for specific transporter, lipiportein metabolism

2837. Transport of Apo B, Extracellular
   ApoB100 [extracellular space] => ApoB100 [cytosol]
   Note: no evidence found for specific transporter, lipiportein metabolism

2838. Transport of Apo C1, Extracellular
   ApoC1 [cytosol] => ApoC1 [extracellular space]
   Note: no evidence found for specific transporter, lipiportein metabolism

2839. Transport of Apo C1, Extracellular
   ApoC1 [extracellular space] => ApoC1 [cytosol]
   Note: no evidence found for specific transporter, lipiportein metabolism

2840. Transport of Apo C2, Extracellular
   ApoC2 [cytosol] => ApoC2 [extracellular space]
   Note: no evidence found for specific transporter, lipiportein metabolism

2841. Transport of Apo C2, Extracellular
   ApoC2 [extracellular space] => ApoC2 [cytosol]
   Note: no evidence found for specific transporter, lipiportein metabolism

2842. Transport of Apo C3, Extracellular
   ApoC3 [cytosol] => ApoC3 [extracellular space]
   Note: no evidence found for specific transporter, lipiportein metabolism

2843. Transport of Apo C3, Extracellular
   ApoC3 [extracellular space] => ApoC3 [cytosol]
   Note: no evidence found for specific transporter, lipiportein metabolism

2844. Transport of Apo E, Extracellular
   ApoE [cytosol] => ApoE [extracellular space]
   Note: no evidence found for specific transporter, lipiportein metabolism

2845. Transport of Apo E, Extracellular
   ApoE [extracellular space] => ApoE [cytosol]
   Note: no evidence found for specific transporter, lipiportein metabolism

2846. HMR 9581
   Guanidine [cytosol] <=> Guanidine [extracellular space]
   Genes: SLC22A3 or SLC22A1

2847. HMR 9582
   H+ [extracellular space] + Guanidine [extracellular space] => H+ [cytosol] + Guanidine [cytosol]
   Genes: SLC47A1 or SLC47A2

2848. HMR 9583
   Metformin [cytosol] <=> Metformin [extracellular space]
   Genes: SLC22A2 or SLC22A1

2849. HMR 9584
   H+ [extracellular space] + Metformin [extracellular space] => H+ [cytosol] + Metformin [cytosol]
   Genes: SLC47A1 or SLC47A2

2850. HMR 9612
   Sodium [extracellular space] + Serotonin [extracellular space] => Sodium [cytosol] + Serotonin [cytosol]

Boundary reactions, extracellular space, both ways: 5Alpha-Cholest-7-En-3Beta-Ol.